Mechanistic model of the cAMP and calcium signalling pathway in cellulase overexpression responding to Mn2+/DMF stimulation in T
cAMP activates calcium signalling via phospholipase C to regulate cellulase production in the filamentous fungus Trichoderma reesei. Yumeng Chen, et al. Biotechnol Biofuels. 2021;14:62. PMC7941909, Fig. 6

Mechanistic model of the cAMP and calcium signalling pathway in cellulase overexpression responding to Mn2+/DMF stimulation in T. reesei under cellulase-inducing conditions. Mn2+/DMF stimulation induces intracellular cAMP accumulation in an adenylate cyclase (ACY1)-dependent manner. An increase in cAMP levels induces a cytosolic Ca2+ burst that stimulates the Ca2+ signal transduction pathway to regulate cellulase expression in T. reesei under cellulase-inducing conditions. PLC is vital for cellulase overexpression in response to stimulation by both Mn2+ and DMF. cAMP induces Ca2+ bursts via PLC-E. The solid arrows indicate data supported by our own experiments, and the dashed arrows indicate other unknown regulation pathways

Automatic matches of the figure's words to Homo sapiens gene names (unchecked): ACY1, PLCE1, KRIT1, PPP3CA
